MNXR121585: beta-galactoside alpha-(2,6)-sialyltransferase

Reaction: CMP (MNXM1103302) + N-acetyl-alpha-neuraminosyl-(2->3)-beta-D-galactosyl-(1->3)-[N-acetyl-alpha-neuraminosyl-(2->6)]-N-acetyl-beta-D-glucosaminyl-(1->3)-beta-D-galactosyl-(1->4)-beta-D-glucosyl-(1<->1')-N-acyl-sphing-4-enine (MNXM730456) = CMP-N-acetyl-beta-neuraminate (MNXM1103953) + N-acetyl-alpha-neuraminosyl-(2->3)-beta-D-galactosyl-(1->3)-N-acetyl-beta-D-glucosaminyl-(1->3)-beta-D-galactosyl-(1->4)-beta-D-glucosyl-(1<->1')-N-acyl-sphing-4-enine (MNXM735782)
Not balanced or not checked.
Compounds:
- CMP (MNXM1103302; chebi:60377), C9H12N3O8P, charge -2, SMILES NC1=NC(=O)N([C@@H]2O[C@H](COP(=O)([O-])[O-])[C@@H](O)[C@H]2O)C=C1
- N-acetyl-alpha-neuraminosyl-(2->3)-beta-D-galactosyl-(1->3)-[N-acetyl-alpha-neuraminosyl-(2->6)]-N-acetyl-beta-D-glucosaminyl-(1->3)-beta-D-galactosyl-(1->4)-beta-D-glucosyl-(1<->1')-N-acyl-sphing-4-enine (MNXM730456; chebi:88079), C67H111N4O39*, charge -2, SMILES [*]C(=O)N[C@@H](CO[C@@H]1O[C@H](CO)[C@@H](O[C@@H]2O[C@H](CO)[C@H](O)[C@H](O[C@@H]3O[C@H](CO[C@]4(C(=O)[O-])C[C@H](O)[C@@H](NC(C)=O)[C@H]([C@H](O)[C@H](O)CO)O4)[C@@H](O)[C@H](O[C@@H]4O[C@H](CO)[C@H](O)[C@H](O[C@]5(C(=O)[O-])C[C@H](O)[C@@H](NC(C)=O)[C@H]([C@H](O)[C@H](O)CO)O5)[C@H]4O)[C@H]3NC(C)=O)[C@H]2O)[C@H](O)[C@H]1O)[C@H](O)/C=C/CCCCCCCCCCCCC
- CMP-N-acetyl-beta-neuraminate (MNXM1103953; chebi:57812), C20H29N4O16P, charge -2, SMILES CC(=O)N[C@H]1[C@H]([C@H](O)[C@H](O)CO)O[C@](OP(=O)([O-])OC[C@H]2O[C@@H](N3C=CC(N)=NC3=O)[C@H](O)[C@@H]2O)(C(=O)[O-])C[C@@H]1O
- N-acetyl-alpha-neuraminosyl-(2->3)-beta-D-galactosyl-(1->3)-N-acetyl-beta-D-glucosaminyl-(1->3)-beta-D-galactosyl-(1->4)-beta-D-glucosyl-(1<->1')-N-acyl-sphing-4-enine (MNXM735782; chebi:88073), C56H95N3O31*, charge -1, SMILES [*]C(=O)N[C@@H](CO[C@@H]1O[C@H](CO)[C@@H](O[C@@H]2O[C@H](CO)[C@H](O)[C@H](O[C@@H]3O[C@H](CO)[C@@H](O)[C@H](O[C@@H]4O[C@H](CO)[C@H](O)[C@H](O[C@]5(C(=O)[O-])C[C@H](O)[C@@H](NC(C)=O)[C@H]([C@H](O)[C@H](O)CO)O5)[C@H]4O)[C@H]3NC(C)=O)[C@H]2O)[C@H](O)[C@H]1O)[C@H](O)/C=C/CCCCCCCCCCCCC
EC numbers: 2.4.3.1 (beta-galactoside alpha-(2,6)-sialyltransferase)

The same reaction in each source database:
- MetaCyc RXN-18310: CMP-N-acetyl-beta-neuraminate + a ganglioside 3'-isoLM1 => a ganglioside 3',6'-isoLD1 + CMP + H+
- Rhea 47884: N-acetyl-alpha-neuraminosyl-(2->3)-beta-D-galactosyl-(1->3)-N-acetyl-beta-D-glucosaminyl-(1->3)-beta-D-galactosyl-(1->4)-beta-D-glucosyl-(1<->1')-N-acyl-sphing-4-enine + CMP-N-acetyl-beta-neuraminate = N-acetyl-alpha-neuraminosyl-(2->3)-beta-D-galactosyl-(1->3)-[N-acetyl-alpha-neuraminosyl-(2->6)]-N-acetyl-beta-D-glucosaminyl-(1->3)-beta-D-galactosyl-(1->4)-beta-D-glucosyl-(1<->1')-N-acyl-sphing-4-enine + CMP + H(+)
- ModelSEED rxn45399: CMP-N-acetylneuraminate + sLc4Cer = CMP + H+ + 36-isoLD1
